Pathway: L-threonine biosynthesis
Organism: Streptococcus pneumoniae (strain ATCC BAA-255 / R6)

Class: Amino-acid biosynthesis

Sub-pathway: L-threonine from L-aspartate
Step 4 of 5: Homoserine kinase, gene thrB (spr1218), UniProt P0A3L8, EC 2.7.1.39
  L-homoserine + ATP = O-phospho-L-homoserine + ADP + H(+) [RHEA:13985]
  Location: Cytoplasm
  Function: Catalyzes the ATP-dependent phosphorylation of L-homoserine to L-homoserine phosphate.
